Candidate Homo sapiens genes, from OCR of the figure and alias matching: FGFR1, PDGFRA, FGFR2, CCK, PCK1, VEGFA, MAP3K3, YWHAG, STAT3, CDKN1A, MAP3K8, PLCD1, VCAN, GJA1, NOS2, NR4A2, NR4A1, SERPINE1, PLAT, PGR, ADAMTS1, LDLR, HIF1A, SMARCA4, HAS2, MMP9, PTGDS, STAR, PDGFB, PTX3

Caption: Dynamic features of FID-induced gene expression pathway: differentially expressed transcripts between cumulus cells derived from COCs after 6 h of in vitro maturation (Ct-6H) and with FID-supplementation (FID-6H) were subjected to Ingenuity Pathway Analysis. Considering the genes implicated in cumulus physiology, gene expression pathway revealed activation of PKA, ERK1/2, and calcium pathways. The genes involved in cumulus expansion, ovulation, steroidogenesis, glucose metabolism, intracellular signaling, and oocyte competence were upregulated. Molecular relationships are based upon the Ingenuity knowledge base.
Paper: Transcriptomic analysis of cyclic AMP response in bovine cumulus cells. D. R. Khan, et al. Physiol Genomics. 2015 Sep;47(9):432-442. PMC4556939, F4
Pathway figure: Transcriptomic analysis of cyclic AMP response in bovine cumulus cells.
